eat-10 (WB:WBGene00001141)
GO-CAM causal activity model. Organism: Caenorhabditis elegans.

Annotated activities:
- WBGene00001141 acts causally upstream of or within multicellular organism growth [mutant phenotype: PMID 16884547]